Possible Homo sapiens genes, matched automatically to the figure's text: TLR4, CD14, MYD88, TIRAP, IRAK4, TAB2, TAB3

Caption: TLR4 signaling cascade and evidence for modulation by neuropathic pain and opioids. TLR4 signaling occurs via a cascade of events. The classic TLR4 ligand is Gram-negative bacterial LPS (hexagon), which is transported to the cell via LPS-binding protein and transfers LPS to CD14 on the cell membrane. This leads to intracellular activation of acid sphingomyelinase, which generates ceramide. Ceramide induces the generation of a lipid raft containing the coreceptor MD2, TLR4, and the 70- and 90-kDa heat shock proteins (HSP), among other elements. Ceramide also activates NADPH oxidase, which leads to peroxynitrite formation. CD14 transfers LPS to MD2, leading to both MD2-TLR4 heterodimerization and then homodimerization of MD2-TLR4 pairs. Recent evidence also suggests that opioids, such as morphine, can interact with MD2, causing a similar activation of a functional TLR4 signaling unit. Ensuing intracellular signaling occurs through toll-interleukin 1 receptor domain containing adaptor protein (TIRAP) to at least three parallel pathways: cell motility and cell survival/apoptosis occur through the phosphatidylinositol 3-kinase (PI3K)/Akt pathway, and proinflammatory products such as cytokines result from activation of the NF-κB and MAPK pathways. The gray boxes provide summaries of the converging evidence that neuropathic pain and opioids interact with the TLR4 signaling cascade. IRAK, IL-1-receptor-associated kinase; UEV1A, ubiquitin-conjugating enzyme E2 variant 1A; RIP2, receptor-interacting protein 2; TAK1, transforming growth factor-β-activated kinase-1; TAB3, transforming growth factor-β-activated kinase 1/MAP3K7 binding protein 3; MKK, MAP kinase kinase; IKK, IκB kinase complex; IκBα, inhibitor of nuclear factor-κB α; NEMO, NF-κB essential modifier. [Adapted from Watkins LR, Hutchinson MR, Rice KC, and Maier SF (2009) The “toll” of opioid-induced glial activation: improving the clinical efficacy of opioids by targeting glia. Trends Pharmacol Sci 30:581–591. Copyright © 2009 Elsevier Science. Used with permission.]
Paper: Exploring the Neuroimmunopharmacology of Opioids: An Integrative Review of Mechanisms of Central Immune Signaling and Their Implications for Opioid Analgesia. Mark R. Hutchinson, et al. Pharmacol Rev. 2011 Sep;63(3):772-810. PMC3141878, Fig. 1
Pathway figure: TLR4 signaling cascade and evidence for modulation by neuropathic pain and opioids
